Pathway figure: MicroRNAs as the critical regulators of cell migration and invasion in thyroid cancer
Paper: MicroRNAs as the critical regulators of cell migration and invasion in thyroid cancer. Amir Abbas Hamidi, et al. Biomark Res. 2022;10:40. PMC9167543, F2
Possible Homo sapiens genes, matched automatically to the figure's text: MIR3619, WNT1, JUN, APC, GSK3B, CTNNB1, MIR625, MIR564
Possible Mus musculus genes, matched automatically to the figure's text: Wnt1, Jun, Apc, Ctnnb1

Caption: Role of miRNAs in thyroid tumor cell migration via regulation of WNT signaling pathway. (Created with BioRender.com)
